G cgb02020 in Corynebacterium glutamicum ATCC 13032
Subsystem of iCBG21FR (BioModels MODEL2102050001), a genome-scale metabolic model of Corynebacterium glutamicum ATCC 13032. It holds 22 reactions and 29 genes.

- 3-Oxoadipyl-CoA + Coenzyme A -> Succinyl-CoA + Acetyl-CoA in the cytosol. 3-oxoadipyl-CoA thiolase (EC 2.3.1.174, 2.3.1.16), encoded by lcl_NC_006958_1_prot_WP_003859251_1_2275. Rhea 19482, 19483; KEGG R00829; MetaNetX MNXR94967.
- 2 Acetyl-CoA <-> Coenzyme A + Acetoacetyl-CoA in the cytosol. Acetyl-CoA C-acetyltransferase (EC 2.3.1.9), encoded by lcl_NC_006958_1_prot_WP_003859251_1_2275. Rhea 21036, 21037; KEGG R00238; MetaNetX MNXR95194.
- Butanoyl-CoA + Acetyl-CoA <-> Coenzyme A + 3-Oxohexanoyl-CoA in the cytosol. Acetyl-CoA C-acyltransferase (butanoyl-CoA) (r) (EC 2.3.1.16, 2.3.1.9), encoded by lcl_NC_006958_1_prot_WP_003859251_1_2275. Rhea 31111, 31114; KEGG R01177; MetaNetX MNXR95196.
- Acetoacetate [extracellular space] + H+ [extracellular space] <-> H+ [cytosol] + Acetoacetate [cytosol]. Acetoacetate transport via proton symport, encoded by lcl_NC_006958_1_prot_WP_080558827_1_1134. MetaNetX MNXR95207.
- 2-Amino-4-hydroxy-6-(erythro-1,2,3-trihydroxypropyl)dihydropteridine triphosphate + 3 H2O -> Dihydroneopterin + 2 H+ + 3 Phosphate in the cytosol. Alkaline phosphatase  Dihydroneopterin (EC 3.1.3.1), encoded by lcl_NC_006958_1_prot_WP_011015136_1_2334. KEGG R04620; MetaNetX MNXR139295.
- Dihydroxyacetone phosphate + H2O -> Dihydroxyacetone + Phosphate in the cytosol. Alkaline phosphatase (EC 3.1.3.1, 3.1.3.2, 3.1.3.-), encoded by lcl_NC_006958_1_prot_WP_011015136_1_2334. Rhea 51731, 51730; KEGG R01010; MetaNetX MNXR95764.
- H+ [extracellular space] + Butyrate (n-C4:0) [extracellular space] <-> H+ [cytosol] + Butyrate (n-C4:0) [cytosol]. Butyrate transport via proton symport, reversible, encoded by lcl_NC_006958_1_prot_WP_080558827_1_1134. MetaNetX MNXR96353.
- H+ [periplasm] + Butyrate (n-C4:0) [periplasm] <-> H+ [cytosol] + Butyrate (n-C4:0) [cytosol]. Butyrate transport via proton symport, reversible (periplasm), encoded by lcl_NC_006958_1_prot_WP_011013917_1_810 or lcl_NC_006958_1_prot_WP_080558827_1_1134. MetaNetX MNXR96353.
- Citrate -> Acetate + Oxaloacetate in the cytosol. Citrate lyase (EC 4.1.3.6), encoded by lcl_NC_006958_1_prot_WP_011013936_1_838. Rhea 10760, 10761; KEGG R00362; MetaNetX MNXR96731.
- Menaquinol 8 [cytosol] + 2 H+ [cytosol] + 0.5 O2 [cytosol] -> Menaquinone 8 [cytosol] + H2O [cytosol] + 2 H+ [extracellular space]. CYTBD2, encoded by lcl_NC_006958_1_prot_WP_011014154_1_1113 and lcl_NC_006958_1_prot_WP_011014156_1_1115 and lcl_NC_006958_1_prot_WP_011014157_1_1116 and lcl_NC_006958_1_prot_WP_041625656_1_1114. MetaNetX MNXR97032.
- 2 GTP -> 2 Diphosphate + Cyclic diguanosine monophosphate in the cytosol. Diguanylate cyclase, encoded by lcl_NC_006958_1_prot_WP_003863097_1_2486 or lcl_NC_006958_1_prot_WP_011013452_1_182 or lcl_NC_006958_1_prot_WP_011013524_1_270 or lcl_NC_006958_1_prot_WP_011013940_1_849 or lcl_NC_006958_1_prot_WP_011013941_1_850 or lcl_NC_006958_1_prot_WP_011014067_1_1007. MetaNetX MNXR97353.
- H+ [periplasm] + Enterochelin [periplasm] -> H+ [cytosol] + Enterochelin [extracellular space]. Enterochelin transport (secretion periplasm), encoded by lcl_NC_006958_1_prot_WP_011015224_1_2454. MetaNetX MNXR99548.
- Fumarate [extracellular space] + H+ [extracellular space] <-> Fumarate [cytosol] + H+ [cytosol]. Fumarate reversible transport via symport, encoded by lcl_NC_006958_1_prot_WP_003863112_1_2474. MetaNetX MNXR99713.
- Hexadecanoate (n-C16:0) [periplasm] + H+ [periplasm] -> H+ [cytosol] + Hexadecanoate (n-C16:0) [cytosol]. Hexadecanoate transport via proton symport, encoded by lcl_NC_006958_1_prot_WP_011013585_1_340. MetaNetX MNXR100583.
- H+ [periplasm] + Hexanoate (n-C6:0) [periplasm] <-> H+ [cytosol] + Hexanoate (n-C6:0) [cytosol]. Hexanoate transport via proton symport, reversible (periplasm), encoded by lcl_NC_006958_1_prot_WP_080558827_1_1134. MetaNetX MNXR100622.
- L-Malate [extracellular space] + H+ [extracellular space] <-> L-Malate [cytosol] + H+ [cytosol]. L malate reversible transport via proton symport, encoded by lcl_NC_006958_1_prot_WP_003863112_1_2474. MetaNetX MNXR101372.
- Menaquinol 8 [cytosol] + 2 H+ [cytosol] + Nitrate [cytosol] -> Menaquinone 8 [cytosol] + 2 H+ [extracellular space] + Nitrite [cytosol] + H2O [cytosol]. Nitrate reductase (Menaquinol-8), encoded by lcl_NC_006958_1_prot_WP_003854891_1_1150 and lcl_NC_006958_1_prot_WP_011014185_1_1151 and lcl_NC_006958_1_prot_WP_011014186_1_1152 and lcl_NC_006958_1_prot_WP_011014187_1_1153. Rhea 29140, 29141; MetaNetX MNXR101988.
- ATP [cytosol] + Phosphate [extracellular space] + H2O [cytosol] -> ADP [cytosol] + H+ [cytosol] + 2 Phosphate [cytosol]. Phosphate transport via ABC system (EC 3.6.3.27), encoded by lcl_NC_006958_1_prot_WP_011014425_1_1485 or lcl_NC_006958_1_prot_WP_011015221_1_2451 or (lcl_NC_006958_1_prot_WP_011015222_1_2452 and lcl_NC_006958_1_prot_WP_011015224_1_2454 and lcl_NC_006958_1_prot_WP_011265971_1_2453). Rhea 24442, 24443; MetaNetX MNXR102870.
- ATP [cytosol] + Phosphate [periplasm] + H2O [cytosol] -> H+ [cytosol] + ADP [cytosol] + 2 Phosphate [cytosol]. Phosphate transport via ABC system (uptake, periplasm) (EC 3.6.3.27), encoded by (lcl_NC_006958_1_prot_WP_011015222_1_2452 and lcl_NC_006958_1_prot_WP_011015224_1_2454) or (lcl_NC_006958_1_prot_WP_011015222_1_2452 and lcl_NC_006958_1_prot_WP_011015224_1_2454 and lcl_NC_006958_1_prot_WP_011265971_1_2453). Rhea 24442, 24443; MetaNetX MNXR102870.
- Succinate [extracellular space] + H+ [extracellular space] <-> H+ [cytosol] + Succinate [cytosol]. Succinate transport via proton symport, encoded by lcl_NC_006958_1_prot_WP_003863112_1_2474. MetaNetX MNXR104622.
- L-Glutamate + ATP + Ammonium -> H+ + ADP + L-Glutamine + Phosphate in the cytosol. Glutamine synthetase (EC 6.3.1.2), encoded by lcl_NC_006958_1_prot_WP_003856962_1_2117 and lcl_NC_006958_1_prot_WP_011014960_1_2105. Rhea 16170, 16172; KEGG R00253; MetaNetX MNXR100024.
- L-Glutamine + H2O -> L-Glutamate + Ammonium in the cytosol. Glutaminase (EC 1.4.7.1, 3.5.1.38, 6.3.4.2, 6.3.5.2, 6.3.5.5, 6.3.5.4, 3.5.1.2, 1.4.1.13, 4.3.3.6), encoded by lcl_NC_006958_1_prot_WP_003860838_1_2359. Rhea 15889, 15891; KEGG R00256; MetaNetX MNXR100030.